OR52B4 (olfactory receptor, family 52, subfamily B, member 4)
Signalling relations curated in SPIKE. Organism: Homo sapiens.

Member of: Olfactory receptors-F52 (family)